# Halcinonide (JAN/USP/INN)
KEGG drug D01308
Also called: Halog (TN)

## Properties
- Formula: C24H32ClFO5
- Exact mass: 454.1922
- Mol weight: 454.96

## Efficacy
- Anti-inflammatory (topical), Glucocorticoid receptor agonist

## Targets
- NR3C1 (GR)

## Pathways of the targets
- Neuroactive ligand-receptor interaction (hsa04080)

## Class
- Anti-inflammatory
- DG01955  Corticosteroid
- DG02068  Glucocorticoid

## Classification
- Anatomical Therapeutic Chemical (ATC) classification > D DERMATOLOGICALS > D07 CORTICOSTEROIDS, DERMATOLOGICAL PREPARATIONS > D07A CORTICOSTEROIDS, PLAIN > D07AD Corticosteroids, very potent (group IV) > D07AD02 Halcinonide
- USP drug classification > Dermatological Agents > Dermatitis and Pruitus Agents > Glucocorticoids, High Potency > Halcinonide
- Drug groups > Anti-inflammatory > DG01955  Corticosteroid > DG02068  Glucocorticoid
- Drug classes > Anti-inflammatory > DG01955  Corticosteroid
- Target-based classification of drugs > Nuclear receptors > Estrogen like receptors > 3-Ketosteroid receptor > NR3C1 (GR)
- Topical steroids potency [br08317.html] > Classification in the USA

## Comment
- ATC code: D07AD02
- Product: D01308<US>

## Cross-references
- CAS: 3093-35-4
- PubChem: 7848371
- LigandBox: D01308
- NIKKAJI: J3.398G
